Organism: Burkholderia mallei (strain NCTC 10247)

Member: Bifunctional protein FolD, gene folD (BMA10247_1506), UniProt A3MLB7, EC 1.5.1.5, 3.5.4.9
  (6R)-5,10-methylene-5,6,7,8-tetrahydrofolate + NADP(+) = (6R)-5,10-methenyltetrahydrofolate + NADPH [RHEA:22812]
  (6R)-5,10-methenyltetrahydrofolate + H2O = (6R)-10-formyltetrahydrofolate + H(+) [RHEA:23700]
  Evidence for the pathway: by sequence model

Pathway: tetrahydrofolate interconversion (one-carbon metabolism) in Burkholderia mallei (strain NCTC 10247).
